ABCB4 (Homo sapiens): relations recorded in HumanCyc
These relations were computed from reaction records, so a cited paper may support only one of the underlying steps.

ABCB4 catalyses a step that follows the step catalysed by CEPT1 [PMID 7912658, 10191259, 11826283]; CHPT1 [PMID 7912658, 11826283]; LPCAT1; LPCAT2; LPCAT3; LPCAT4.
ABCB4 controls transport of the chemical 1,2-diacyl-sn-glycero-3-phosphocholine(1+) [PMID 7912658, 11826283].